RHEA:30403: ascorbate ferrireductase (transmembrane)

Enzyme classification: EC 7.2.1.3, ascorbate ferrireductase (transmembrane)
Equation: Fe(3+)(out) + L-ascorbate(in) = monodehydro-L-ascorbate radical(in) + Fe(2+)(out) + H(+)
Left side:
- Fe(3+) [iron(3+)] (outside): CHEBI:29034; formula Fe, charge 3; SMILES [Fe+3]
- L-ascorbate (inside): CHEBI:38290; formula C6H7O6, charge -1; SMILES O=C1O[C@H]([C@@H](O)CO)C([O-])=C1O
Right side:
- monodehydro-L-ascorbate radical [monodehydro-L-ascorbate(1−)] (inside): CHEBI:59513; formula C6H6O6, charge -1; SMILES [O]C1=C([O-])C(=O)O[C@@H]1[C@@H](O)CO
- Fe(2+) [iron(2+)] (outside): CHEBI:29033; formula Fe, charge 2; SMILES [Fe+2]
- H(+) [hydron]: CHEBI:15378; formula H, charge 1; SMILES [H+]
Reaction SMILES (left to right): [Fe+3].[H][C@]1([C@@H](O)CO)OC(=O)C(O)=C1[O-]>>[H][C@]1([C@@H](O)CO)OC(=O)C([O-])=C1[O].[Fe+2].[H+]
Status: approved, transport across a membrane, chemically balanced.
Gene Ontology function: GO:0140571 transmembrane ascorbate ferrireductase activity
Cross-references: MetaCyc RXN-15598; KEGG R09739

Enzymes curated in Swiss-Prot (26 proteins, 10 organisms):
- Arabidopsis thaliana (Mouse-ear cress): CYB561C, Probable transmembrane ascorbate ferrireductase 3 (Q67ZF6; by similarity); CYB561A, Transmembrane ascorbate ferrireductase 1 (Q8L856; experimental; PMID:14730083, PMID:17376442); CYB561D, Probable transmembrane ascorbate ferrireductase 4 (Q9C540; by similarity); CYB561B, Transmembrane ascorbate ferrireductase 2 (Q9SWS1; curator inference; PMID:24449903)
- Homo sapiens (Human): CYB561D2, Transmembrane reductase CYB561D2 (O14569; physiological direction left-to-right; by similarity); CYB561, Transmembrane ascorbate-dependent reductase CYB561 (P49447; by similarity); CYBRD1, Plasma membrane ascorbate-dependent reductase CYBRD1 (Q53TN4; experimental; PMID:17068337, PMID:30272000); CYB561D1, Probable transmembrane reductase CYB561D1 (Q8N8Q1; curator inference); CYB561A3, Lysosomal membrane ascorbate-dependent ferrireductase CYB561A3 (Q8NBI2; physiological direction left-to-right; by similarity)
- Mus musculus (Mouse): Cyb561d1, Probable transmembrane reductase CYB561D1 (A2AE42; curator inference); Cyb561, Transmembrane ascorbate-dependent reductase CYB561 (Q60720; curator inference; PMID:14499595); Cyb561a3, Lysosomal membrane ascorbate-dependent ferrireductase CYB561A3 (Q6P1H1; physiological direction left-to-right; experimental; PMID:16911521); Cybrd1, Plasma membrane ascorbate-dependent reductase CYBRD1 (Q925G2; by similarity); Cyb561d2, Transmembrane reductase CYB561D2 (Q9WUE3; physiological direction left-to-right; experimental; PMID:17938141)
- Bos taurus (Bovine): CYB561A3, Lysosomal membrane ascorbate-dependent ferrireductase CYB561A3 (A5D9A7; physiological direction left-to-right; by similarity); CYB561, Transmembrane ascorbate-dependent reductase CYB561 (P10897; by similarity); CYB561D2, Transmembrane reductase CYB561D2 (Q5E965; physiological direction left-to-right; by similarity)
- Danio rerio (Zebrafish) (Brachydanio rerio): cyb561a3a, Lysosomal membrane ascorbate-dependent ferrireductase CYB561A3 (A3KPR5; physiological direction left-to-right; by similarity); cybrd1, Plasma membrane ascorbate-dependent reductase CYBRD1 (Q503V1; by similarity)
- Pongo abelii (Sumatran orangutan) (Pongo pygmaeus abelii): CYBRD1, Plasma membrane ascorbate-dependent reductase CYBRD1 (Q5RAJ4; by similarity)
- Rattus norvegicus (Rat): Cybrd1, Plasma membrane ascorbate-dependent reductase CYBRD1 (Q5RKJ2; by similarity); Cyb561a3, Lysosomal membrane ascorbate-dependent ferrireductase CYB561A3 (Q5U2W7; physiological direction left-to-right; by similarity); Cyb561d2, Transmembrane reductase CYB561D2 (Q641Y1; physiological direction left-to-right; by similarity)
- Schistosoma japonicum (Blood fluke): Ferric reductase SjCytb561 (Q5D8X4; by similarity)
- Xenopus laevis (African clawed frog): cybrd1, Plasma membrane ascorbate-dependent reductase CYBRD1 (Q6DDR3; by similarity)
- Xenopus tropicalis (Western clawed frog) (Silurana tropicalis): cybrd1, Plasma membrane ascorbate-dependent reductase CYBRD1 (Q5CZL8; by similarity)

Literature: PMID:11230685, PMID:18498772, PMID:16911521, PMID:24449903, PMID:4332308
